Reaction: (2E)-geranyl diphosphate + tRNA containing 5-[(methylamino)methyl]-2-thiouridylate + selenophosphate + H(+) + H2O = 5-Methylaminomethyl-2-selenouridine in tRNA + diphosphate + (2E)-thiogeraniol + phosphate
Mass and charge balanced.
Compounds:
- (2E)-geranyl diphosphate (MNXM100; chebi:58057), C10H17O7P2, charge -3, SMILES CC(C)=CCC/C(C)=C/COP(=O)([O-])OP(=O)([O-])[O-]
- tRNA containing 5-[(methylamino)methyl]-2-thiouridylate (MNXM1104921; keggC:C04728), C21H34N3O20P3S*2, charge 0, SMILES [*][C@@H]1O[C@H](COP(=O)(O)O[C@H]2[C@@H](O)[C@H](N3C=C(CNC)C(=O)NC3=S)O[C@@H]2COP(=O)(O)O[C@H]2[C@@H](O)[C@H]([*])O[C@@H]2COP(=O)(O)O)[C@@H](O)[C@H]1O
- selenophosphate (MNXM1339; chebi:16144), O3PSe, charge -3, SMILES [O-]P([O-])([O-])=[Se]
- H(+) (MNXM1; mnx:PROTON), H, charge 1, SMILES [H+]
- H2O (WATER; mnx:WATER), H2O, charge 0, SMILES [H]O[H]
- 5-Methylaminomethyl-2-selenouridine in tRNA (MNXM1133129; keggC:C22268), C21H34N3O20P3Se*2, charge 0, SMILES [*][C@@H]1O[C@H](COP(=O)(O)O[C@H]2[C@@H](O)[C@H](N3C=C(CNC)C(=O)NC3=[Se])O[C@@H]2COP(=O)(O)O[C@H]2[C@@H](O)[C@H]([*])O[C@@H]2COP(=O)(O)O)[C@@H](O)[C@H]1O
- diphosphate (MNXM11; chebi:33019), HO7P2, charge -3, SMILES [H]OP(=O)([O-])OP(=O)([O-])[O-]
- (2E)-thiogeraniol (MNXM747298; chebi:143703), C10H18S, charge 0, SMILES CC(C)=CCC/C(C)=C/CS
- phosphate (MNXM9; chebi:43474), HO4P, charge -2, SMILES [H]OP(=O)([O-])[O-]

The same reaction in each source database:
- KEGG: Selenophosphoric acid + Geranyl diphosphate + tRNA containing 5-[(methylamino)methyl]-2-thiouridylate + H2O <=> 5-Methylaminomethyl-2-selenouridine in tRNA + (2E)-3,7-Dimethylocta-2,6-diene-1-thiol + Diphosphate + Orthophosphate

Names: geranyl diphosphate/selenophosphate:tRNA 5-methylaminomethyl-2-thiouridine34 geranyl/selenophosphatetransferase; tRNA 2-selenouridine synthase
EC numbers: 2.9.1.3 (tRNA 2-selenouridine synthase)
Source identifiers: KEGG R12580
MetaNetX MNXR192717
